Q673W4
Organism: Mus musculus

Ligands in cell-cell communication lists:
A7VMS6: listed by OmniPath ligrecextra; stimulation; PMID 11163076, 11323700, 12794140, 12454284, 19858347, 23440420, 10429675, 17407096, 9686591, 32404419, 11009104, 22020283, 8617928, 8760804, 9768753, 10820396, 24018270, 15607823, 15719024, 8046332, 33441440, 31519864, 17182537, 25480565, 27045007, 23857132, 9378975, 28484462, 24563253, 12853576, 11955593, 27649529, 32196115, 25740999, 16189514, 16141329, 31210416, 28546555, 22772445, 18624290, 21746965, 25033772, 28218747, 15580655, 23804219, 21115737
B2m (Beta-2-microglobulin): listed by OmniPath ligrecextra; PMID 32404419, 27045007, 28218747, 33441440, 24563253, 22020283, 32196115
H2-D1 (H-2 class I histocompatibility antigen, D-B alpha chain): listed by OmniPath ligrecextra; stimulation; PMID 11163076, 11323700, 12794140, 12454284, 19858347, 23440420, 10429675, 17407096, 9686591, 32404419, 11009104, 22020283, 8617928, 8760804, 9768753, 10820396, 24018270, 15607823, 15719024, 8046332, 33441440, 31519864, 17182537, 25480565, 27045007, 23857132, 9378975, 28484462, 24563253, 12853576, 11955593, 27649529, 32196115, 25740999, 16189514, 16141329, 31210416, 28546555, 22772445, 18624290, 21746965, 25033772, 28218747, 15580655, 23804219, 21115737
H2-Q10 (H-2 class I histocompatibility antigen, Q10 alpha chain): listed by OmniPath ligrecextra; stimulation; PMID 11163076, 11323700, 12794140, 12454284, 19858347, 23440420, 10429675, 17407096, 9686591, 32404419, 11009104, 22020283, 8617928, 8760804, 9768753, 10820396, 24018270, 15607823, 15719024, 8046332, 33441440, 31519864, 17182537, 25480565, 27045007, 23857132, 9378975, 28484462, 24563253, 12853576, 11955593, 27649529, 32196115, 25740999, 16189514, 16141329, 31210416, 28546555, 22772445, 18624290, 21746965, 25033772, 28218747, 15580655, 23804219, 21115737
H2-Q7 (H-2 class I histocompatibility antigen, Q7 alpha chain): listed by OmniPath ligrecextra; stimulation; PMID 11163076, 11323700, 12794140, 12454284, 19858347, 23440420, 10429675, 17407096, 9686591, 32404419, 11009104, 22020283, 8617928, 8760804, 9768753, 10820396, 24018270, 15607823, 15719024, 8046332, 33441440, 31519864, 17182537, 25480565, 27045007, 23857132, 9378975, 28484462, 24563253, 12853576, 11955593, 27649529, 32196115, 25740999, 16189514, 16141329, 31210416, 28546555, 22772445, 18624290, 21746965, 25033772, 28218747, 15580655, 23804219, 21115737
H2-T23 (H-2 class I histocompatibility antigen, D-37 alpha chain): listed by OmniPath ligrecextra; stimulation; PMID 32196115
O19441: listed by OmniPath ligrecextra; stimulation; PMID 27455421, 24018270, 28484462, 27649529
Q31093: listed by OmniPath ligrecextra; stimulation; PMID 27455421, 24018270, 28484462, 27649529
Q4KN81: listed by OmniPath ligrecextra; stimulation; PMID 27455421, 24018270, 28484462, 27649529